BLOC1-BLOC2 complex
Homo sapiens, CORUM

BLOC-1 interacts with BLOC-2 to facilitate Tyrp1 trafficking by a mechanism apparently independent of AP-3 function.

Functions: endosome; protein targeting; intracellular protein transport; protein transport
Purification: coimmunoprecipitation
Reference: PMID 16837549

Subunits (11):
- BLOC1S1 (biogenesis of lysosomal organelles complex 1 subunit 1): Biogenesis of lysosome-related organelles complex 1 subunit 1
- BLOC1S2 (biogenesis of lysosomal organelles complex 1 subunit 2): Biogenesis of lysosome-related organelles complex 1 subunit 2
- BLOC1S3 (biogenesis of lysosomal organelles complex 1 subunit 3): Biogenesis of lysosome-related organelles complex 1 subunit 3
- BLOC1S4 (biogenesis of lysosomal organelles complex 1 subunit 4): Biogenesis of lysosome-related organelles complex 1 subunit 4
- BLOC1S5 (biogenesis of lysosomal organelles complex 1 subunit 5): Biogenesis of lysosome-related organelles complex 1 subunit 5
- BLOC1S6 (biogenesis of lysosomal organelles complex 1 subunit 6): Biogenesis of lysosome-related organelles complex 1 subunit 6
- DTNBP1 (dystrobrevin binding protein 1): Dysbindin
- HPS3 (HPS3 biogenesis of lysosomal organelles complex 2 subunit 1): BLOC-2 complex member HPS3
- HPS5 (HPS5 biogenesis of lysosomal organelles complex 2 subunit 2): BLOC-2 complex member HPS5
- HPS6 (HPS6 biogenesis of lysosomal organelles complex 2 subunit 3): BLOC-2 complex member HPS6
- SNAPIN (SNAP associated protein): SNARE-associated protein Snapin
